microRNA: hsa-miR-6856-3p
Species: Homo sapiens
Database: miRTarBase
Content: experimentally tested microRNA to target interactions; genes are those of the organism named

Weak evidence from HITS-CLIP, PMID 19536157 (7):
- ATF5 (activating transcription factor 5)
- CLPTM1L (CLPTM1 like)
- FAM193A (family with sequence similarity 193 member A)
- NPAS1 (neuronal PAS domain protein 1)
- NPTX2 (neuronal pentraxin 2)
- TBC1D30 (TBC1 domain family member 30)
- ZNF101 (zinc finger protein 101)

Weak evidence from HITS-CLIP, PMID 21572407 (1):
PPP1R3D

Weak evidence from HITS-CLIP, PMID 23313552 (6):
TFRC, SLC16A6, RPL35, MICB, KHDC4, TMEM127

Weak evidence from HITS-CLIP, PMID 23824327 (15):
TAOK1, RPL18A, TRIM27, BRMS1L, KCNK10, LONRF2, CACFD1, DENND5B, PLEKHA2, SLC22A1, DUSP22, LRRC3C, SYT5, NCOA3, FCHSD1

Weak evidence from HITS-CLIP, PMID 24906430 (1):
- VAV3 (vav guanine nucleotide exchange factor 3)

Weak evidence from HITS-CLIP, PMID 27418678 (1):
- ZNF286B (zinc finger protein 286B (pseudogene))

Weak evidence from PAR-CLIP, PMID 20371350 (2):
RFC5, IFRD2

Weak evidence from PAR-CLIP, PMID 21572407 (6):
SART3, HOXA3, IRF2BP2, PRKCD, SESN3, TARBP2

Weak evidence from PAR-CLIP, PMID 22012620 (5):
VCAM1, AMDHD2, PARM1, PRMT7, HOXA9

Weak evidence from PAR-CLIP, PMID 22100165 (1):
- SLC1A5 (solute carrier family 1 member 5)

Weak evidence from PAR-CLIP, PMID 22291592 (2):
DEFB107A, DEFB107B

Weak evidence from PAR-CLIP, PMID 23446348 (3):
- SNRPB (small nuclear ribonucleoprotein polypeptides B and B1)
- HOXA10 (homeobox A10)
- PHB2 (prohibitin 2)

Weak evidence from PAR-CLIP, PMID 23592263 (8):
KCTD21, ZNF281, RGMB, VMP1, KLHDC8B, SRP14, TNPO2, KLHL21

Weak evidence from PAR-CLIP, PMID 23708386 (2):
CEP162 OTUB2

Weak evidence from PAR-CLIP, PMID 26701625 (11):
ALDH4A1 AMOTL2 CAPN15 CDK2 H3-3B ICOSLG NRGN POLDIP3 SH2D5 STK11 VASH1

Weak evidence from PAR-CLIP, PMID 27292025 (6):
- AGO2 (argonaute RISC catalytic component 2)
- LFNG (LFNG O-fucosylpeptide 3-beta-N-acetylglucosaminyltransferase)
- MIEF2 (mitochondrial elongation factor 2)
- RBMS2 (RNA binding motif single stranded interacting protein 2)
- SLC10A7 (solute carrier family 10 member 7)
- STK26 (serine/threonine kinase 26)
